RAX (retina and anterior neural fold homeobox)
Signalling relations curated in SPIKE. Organism: Homo sapiens.

- Upstream: SIX3 activates (+) RAX by transcription regulation. In the optic vesicle [Liu 2010, PMID 20890044]
- Interacts with: RAX (Y2H) [PMID 16169070]; RAX (Y2H) [PMID 16169070]; COPS6 (Y2H) [PMID 16169070]; ZBP1 (IP) [PMID 17353931]; PRPSAP1 (IP) [PMID 17353931]; SETDB1 (Y2H) [PMID 16169070]; SYNCRIP (IP) [PMID 17353931]